Defective NEU1 causes sialidosis

Organism: Homo sapiens
Source: Reactome R-HSA-4341670

Part of: Diseases associated with N-glycosylation of proteins

Sialidases have important roles in the degradation of glycoconjugates by removing terminal sialic acid residues.
Defects in sialidase 1 (NEU1) cause sialidosis, a lysosomal storage disease characterised by the progressive lysosomal storage of sialidated glycopeptides and oligosaccharides and the accumulation and excretion of N-acetylneuraminic acid (Neu5Ac) covalently-linked ('bound') glycoconjugates (Lowden & O'Brien 1979). The sialidoses are distinct from the sialurias in which there is storage and excretion of 'free' Neu5Ac. Sialidosis manifests into types I and II forms. Type I is the milder form, also known as the 'normosomatic' type or the cherry red spot-myoclonus syndrome. Sialidosis type II is the more severe form with an earlier onset, and is also known as the 'dysmorphic' type.
PMID: 107795

Steps:

Reaction 1: Defective NEU1 does not hydrolyse Neu5Ac from glycoconjugates
NEU1 Sialidase 1 (NEU1, neuraminidase, receptor-destroying enzyme, RDE) normally hydrolyses N-acetylneuraminic acid (Neu5Ac) from glycoconjugates with alpha2,3-, alpha2,6- or alpha2,8-linked terminal sialated residues in the lysosomal lumen, a step in the degradation process of glycoproteins and gangliosides. NEU1 is active in a multienzyme complex comprising cathepsin A protective protein (CTSA) and beta-galactosidase (Bonten et al. 1996, Rudenko et al. 1995). Defects in NEU1 cause Sialidosis (MIM:256550), a lysosomal storage disorder manifesting as type I (late-onset) or type II (earlier-onset) (Bonten et al. 1996). Generally, patients with the more severe type II disease have catalytically inactive enzymes whereas patients with the milder type I disease have some residual activity. Mutations causing the severest type II disease include E377*, L303P, W29*, R225P and W23* (Bonten et al. 1996, Pshezhetsky et al. 1997, Sergi et al. 2001, Pattison et al. 2004).
Failed reaction: it does not take place, and no products form. Normal inputs: glycoconjugates + H2O
Takes place in: lysosomal lumen
Defective catalyst: NEU1 mutants:GLB1:CTSA dimer, lacking its normal exo-alpha-sialidase activity (EC 3.2.1.18)
Where:
  glycoconjugates = any of Neu5Ac-2,3-Gal-R, Neu5Ac-2,6-Gal-R, Neu5Ac-2,6-GalNAc-R, Neu5Ac-2,8-Neu5Ac-R
  Neu5Ac-2,3-Gal-R = alpha-N-acetylneuraminyl-(2->3)-D-galactosyl group
  Neu5Ac-2,6-Gal-R = alpha-N-acetylneuraminyl-(2->6)-D-galactosyl group
  Neu5Ac-2,6-GalNAc-R = alpha-N-acetylneuraminyl-(2->6)-N-acetyl-alpha-D-galactosaminyl group
  Neu5Ac-2,8-Neu5Ac-R = alpha-N-acetylneuraminyl-(2->8)-alpha-N-acetylneuraminyl group
  NEU1 mutants:GLB1:CTSA dimer = complex of CTSA dimer, GLB1, NEU1 mutants
  CTSA dimer = complex of CTSA(327-480), CTSA(29-326)
  NEU1 mutants = any of NEU1 E377*, NEU1 L303P, NEU1 R225P, NEU1 W23*, NEU1 W29*
PMID: 14695530, 11702224, 9054950, 8985184

Members (3): CTSA, GLB1, NEU1